Pathway: coenzyme F420 biosynthesis
Organism: Conexibacter woesei (strain DSM 14684 / CCUG 47730 / CIP 108061 / JCM 11494 / NBRC 100937 / ID131577)

Class: Cofactor biosynthesis

Member: Phosphoenolpyruvate guanylyltransferase, gene fbiD (Cwoe_4150), UniProt D3F5L6, EC 2.7.7.105
  phosphoenolpyruvate + GTP + H(+) = enolpyruvoyl-2-diphospho-5'-guanosine + diphosphate [RHEA:30519]
  Evidence for the pathway: by sequence model
